Sulfurtransferase tusA (tusA, b3470, UniProt P0A890); also called tRNA 2-thiouridine synthesizing protein A

Organism: Escherichia coli K-12 MG1655
Location: Cytoplasm
General function: Involved in sulfurtransferase activity
Specific function: Part of a sulfur-relay system required for 2-thiolation of 5-methylaminomethyl-2-thiouridine (mnm(5)s(2)U) at tRNA wobble positions. Interacts with iscS and stimulates its activity. Then, accepts a sulfur from iscS and transfers it in turn to tusD. Seems to affect the stability of sigma-S, particularly during the logarithmic growth phase

Gene Ontology
Component: cell part; cytoplasm; intracellular part
Function: binding; catalytic activity; protein binding; sulfurtransferase activity; transferase activity; transferase activity, transferring sulfur-containing groups
Process: cellular macromolecule metabolic process; macromolecule metabolic process; metabolic process; ncRNA metabolic process; RNA metabolic process; tRNA metabolic process; tRNA processing

References
PMID 9278503, PMID 16738553, PMID 16387657, PMID 10830496, PMID 11080457, PMID 8041620, PMID 9555915